Celecoxib metabolism Pathway (SMP0000096, PW000138)

Organism: Homo sapiens
Category: Metabolite Pathway / Metabolic

Summary:
Celecoxib, a non-steroidal anti-inflammatory drug (NSAID), is a selective inhibitor of cyclooxygenase-2 (COX-2), also known as prostaglandin G/H synthase 2. Like other NSAIDs, celecoxib exerts its effects by inhibiting the synthesis of prostaglandins involved in pain, fever and inflammation. COX-2 catalyzes the conversion of arachidonic acid to prostaglandin G2 (PGE2) and PGE2 to prostaglandin H2 (PGH2). In the COX-2 catalyzed pathway, PGH2 is the precusor of prostaglandin E2 (PGE2) and I2 (PGI2). PGE2 induces pain, fever, erythema and edema. Celecoxib antagonizes COX-2 by binding to the upper portion of the active site, preventing its substrate, arachidonic acid, from entering the active site. Similar to other COX-2 inhibitors, such as rofecoxib and valdecoxib, celecoxib appears to exploit slight differences in the size of the COX-1 and -2 binding pockets to gain selectivity. COX-1 contains isoleucines at positions 434 and 523, whereas COX-2 has slightly smaller valines occupying these positions. Studies support the notion that the extra methylene on the isoleucine side chains in COX-1 adds enough bulk to proclude celecoxib from binding. Celecoxib is approximately ten times more selective for COX-2 than COX-1. Celecoxib is used mainly to treat rheumatoid arthritis and osteoarthritis which require something more potent than aspirin. The analgesic, antipyretic and anti-inflammatory effects of celecoxib occur as a result of decreased prostaglandin synthesis. The first part of this figure depicts the anti-inflammatory, analgesic and antipyretic pathway of celecoxib. The latter portion of this figure depicts celecoxib’s potential involvement in platelet aggregation. Prostaglandin synthesis varies across different tissue types. Platelets, which are anuclear cells derived from fragmentation of megakaryocytes, contain COX-1, but not COX-2. COX-1 activity in platelets is required for thromboxane A2 (TxA2)-mediated platelet aggregation. Platelet activation and coagulation do not normally occur in intact blood vessels. After blood vessel injury, platelets adhere to the subendothelial collagen at the site of injury. Activation of collagen receptors initiates phospholipase C (PLC)-mediated signaling cascades resulting in the release of intracellular calcium from the dense tubula system. The increase in intracellular calcium activates kinases required for morphological change, transition to the procoagulant surface, secretion of granular contents, activation of glycoproteins, and the activation of phospholipase A2 (PLA2). Activation of PLA2 results in the liberation of arachidonic acid, a precursor to prostaglandin synthesis, from membrane phospholipids. The accumulation of TxA2, ADP and thrombin mediates further platelet recruitment and signal amplification. TxA2 and ADP stimulate their respective G-protein coupled receptors, thomboxane A2 receptor and P2Y purinoreceptor 12, and inhibit the production of cAMP via adenylate cyclase inhibition. This counteracts the adenylate cyclase stimulatory effects of the platelet aggregation inhibitor, PGI2, produced by neighbouring endothelial cells. Platelet adhesion, cytoskeletal remodeling, granular secretion and signal amplification are independent processes that lead to the activation of the fibrinogen receptor. Fibrinogen receptor activation exposes fibrinogen binding sites and allows platelet cross-linking and aggregation to occur. Neighbouring endothelial cells found in blood vessels express both COX-1 and COX-2. COX-2 in endothelial cells mediates the synthesis of PGI2, an effective platelet aggregation inhibitor and vasodilator, while COX-1 mediates vasoconstriction and stimulates platelet aggregation. PGI2 produced by endothelial cells encounters platelets in the blood stream and binds to the G-protein coupled prostacyclin receptor. This causes G-protein mediated activation of adenylate cyclase, which catalyzes the conversion of adenosine triphosphate (ATP) to cyclic AMP (cAMP). Four cAMP molecules then bind to the regulatory subunits of the inactive cAMP-dependent protein kinase holoenzyme causing dissociation of the regulatory subunits and leaving two active catalytic subunit monomers. The active subunits of cAMP-dependent protein kinase catalyze the phosphorylation of a number of proteins. Phosphorylation of inositol 1,4,5-trisphosphate receptor type 1 on the endoplasmic reticulum (ER) inhibits the release of calcium from the ER. This in turn inhibits the calcium-dependent events, including PLA2 activation, involved in platelet activation and aggregation. Inhibition of PLA2 decreases intracellular TxA2 and inhibits the platelet aggregation pathway. cAMP-dependent kinase also phosphorylates the actin-associated protein, vasodilator-stimulated phosphoprotein. Phosphorylation inhibits protein activity, which includes cytoskeleton reorganization and platelet activation. Celecoxib preferentially inhibits COX-2 with little activity against COX-1. COX-2 inhibition in endothelial cells decreases the production of PGI2 and the ability of these cells to inhibit platelet aggregation and stimulate vasodilation. These effects are thought to be responsible for the adverse cardiovascular effects observed with other selective COX-2 inhibitors, such as rofecoxib, which has since been withdrawn from the market.

Proteins:
Cytochrome P450 4A11 (CYP4A11, Q02928); Aldo-keto reductase family 1 member C3 (AKR1C3, P42330); Leukotriene C4 synthase (LTC4S, Q16873); Glutathione peroxidase 1 (GPX1, P07203); Cytochrome P450 2U1 (CYP2U1, Q7Z449); Cytochrome P450 2D6 (CYP2D6, P10635); Cytochrome P450 2E1 (CYP2E1, P05181); Cytochrome P450 2B6 (CYP2B6, P20813); Cytochrome P450 4F8 (CYP4F8, P98187); Cytochrome P450 2J2 (CYP2J2, P51589); Cytochrome P450 2C8 (CYP2C8, P10632); Prostaglandin-H2 D-isomerase (PTGDS, P41222); Thromboxane-A synthase (TBXAS1, P24557); Prostaglandin E synthase (PTGES, O14684); Carbonyl reductase [NADPH] 1 (CBR1, P16152); Cytosolic phospholipase A2 beta (PLA2G4B, P0C869); Prostacyclin synthase (PTGIS, Q16647); UDP-glucuronosyltransferase 1-10 (UGT1A10, Q9HAW8); Bifunctional epoxide hydrolase 2 (EPHX2, P34913); Gamma-glutamyltranspeptidase 1 (GGT1, P19440); Cytochrome P450 3A4 (CYP3A4, P08684); Leukotriene-B(4) omega-hydroxylase 2 (CYP4F3, Q08477); Leukotriene-B(4) omega-hydroxylase 1 (CYP4F2, P78329); Leukotriene A-4 hydrolase (LTA4H, P09960); Alcohol dehydrogenase 1A (ADH1A, P07327); Alcohol dehydrogenase 1B (ADH1B, P00325); Prostamide/prostaglandin F synthase (PRXL2B, Q8TBF2); Cytochrome P450 2C9 (CYP2C9, P11712); Arachidonate 15-lipoxygenase (ALOX15, P16050); Arachidonate 12-lipoxygenase, 12S-type (ALOX12, P18054); Arachidonate 15-lipoxygenase B (ALOX15B, O15296); Prostaglandin G/H synthase 1 (PTGS1, P23219); Prostaglandin G/H synthase 2 (PTGS2, P35354); Arachidonate 5-lipoxygenase (ALOX5, P09917); Arachidonate 12-lipoxygenase, 12R-type (ALOX12B, O75342)

Metabolites:
11,12,15-THETA; 11,12-DiHETrE; 11,12-Epoxyeicosatrienoic acid; 11,14,15-THETA; 11-Dehydro-thromboxane B2; 11-Epi-PGF2a; 11H-14,15-EETA; 12(R)-HETE; 12(R)-HPETE; 12(S)-HETE; 12(S)-HPETE; 12-KETE; 12-Keto-leukotriene B4; 14,15-DiHETrE; 14,15-Epoxy-5,8,11-eicosatrienoic acid; 15(S)-HETE; 15(S)-HPETE; 15-Deoxy-d-12,14-PGJ2; 15H-11,12-EETA; 16(R)-HETE; 19(S)-HETE; 2,3-Dinor-8iso prostaglandin F1α; 2,3-Dinor-8iso prostaglandin F2α; 20-Carboxy-leukotriene B4; 20-Hydroxy-leukotriene B4; 20-Hydroxyeicosatetraenoic acid; 5,6-DHET; 5,6-Epoxy-8,11,14-eicosatrienoic acid; 5,6-Epoxytetraene; 5-HETE; 5-HPETE; 5-KETE; 6-Keto-prostaglandin F1a; 6-Ketoprostaglandin E1; 8(S)-HPETE; 8,9-DiHETrE; 8,9-Epoxyeicosatrienoic acid; 8-HETE; 8-Isoprostane; Arachidonic acid; Carboxycelecoxib; Celecoxib; Celecoxib glucuronide; Glutathione; Hydrogen Ion; Hydroxycelecoxib; L-Glutamic acid; Leukotriene A4; Leukotriene B4; Leukotriene C4; Leukotriene D4; LysoPC(14:0/0:0); NADP; NADPH; Oxidized glutathione; Oxygen; PC(14:0/20:4(5Z,8Z,11Z,14Z)); Prostaglandin A2; Prostaglandin B2; Prostaglandin D2; Prostaglandin E2; Prostaglandin F2a; Prostaglandin G2; Prostaglandin H2; Prostaglandin I2; Prostaglandin J2; Prostaglandin-c2; Thromboxane A2; Thromboxane B2; Uridine 5'-diphosphate; Uridine diphosphate glucuronic acid; Water; δ-12-Prostaglandin J2

Reactions:
1. Oxygen + NADPH + Celecoxib + Hydrogen Ion => Water + Hydroxycelecoxib + NADP; enzyme: Cytochrome P450 3A4 (CYP3A4), Cytochrome P450 2C9 (CYP2C9); in Endoplasmic Reticulum Membrane
2. Hydroxycelecoxib => Carboxycelecoxib; enzyme: Alcohol dehydrogenase 1B (ADH1B), Alcohol dehydrogenase 1A (ADH1A); EC 1.1.1.1
3. Uridine diphosphate glucuronic acid + Carboxycelecoxib => Celecoxib glucuronide + Uridine 5'-diphosphate; enzyme: UDP-glucuronosyltransferase 1-10 (UGT1A10); EC 2.4.1.17; in Endoplasmic Reticulum Membrane
4. PC(14:0/20:4(5Z,8Z,11Z,14Z)) + Water <=> LysoPC(14:0/0:0) + Arachidonic acid; enzyme: Cytosolic phospholipase A2 beta (PLA2G4B); EC 3.1.1.4; in Cytoplasm
5. Arachidonic acid + Oxygen + NADPH => Water + NADP + 20-Hydroxyeicosatetraenoic acid; enzyme: Leukotriene-B(4) omega-hydroxylase 2 (CYP4F3); in Endoplasmic Reticulum
6. Oxygen + Arachidonic acid => 12(S)-HPETE; enzyme: Arachidonate 12-lipoxygenase, 12S-type (ALOX12); in Cytoplasm
7. 12(S)-HPETE => 12(S)-HETE; spontaneous; in Endoplasmic Reticulum
8. 12(S)-HPETE => 12-KETE; spontaneous; in Endoplasmic Reticulum
9. Oxygen + Arachidonic acid => 15(S)-HPETE; enzyme: Arachidonate 15-lipoxygenase (ALOX15); in Cytoplasm
10. 15(S)-HPETE => 5,6-Epoxytetraene; spontaneous; in Endoplasmic Reticulum
11. 5,6-Epoxytetraene => Leukotriene A4; spontaneous; in Endoplasmic Reticulum
12. Water + Leukotriene A4 => Leukotriene B4; enzyme: Leukotriene A-4 hydrolase (LTA4H); EC 3.3.2.6; in Cytoplasm
13. Oxygen + NADPH + Leukotriene B4 => Water + 20-Hydroxy-leukotriene B4 + NADP; enzyme: Leukotriene-B(4) omega-hydroxylase 1 (CYP4F2); in Endoplasmic Reticulum Membrane
14. 20-Hydroxy-leukotriene B4 => 20-Carboxy-leukotriene B4; spontaneous; in Endoplasmic Reticulum
15. Leukotriene B4 => 12-Keto-leukotriene B4; spontaneous; in Endoplasmic Reticulum Membrane
16. Leukotriene A4 + Glutathione => Leukotriene C4; enzyme: Leukotriene C4 synthase (LTC4S); EC 4.4.1.20; in Endoplasmic Reticulum Membrane
17. Water + Leukotriene C4 => Leukotriene D4 + L-Glutamic acid; enzyme: Gamma-glutamyltranspeptidase 1 (GGT1); in Cytoplasm
18. 15(S)-HPETE + 2 Glutathione => Water + Oxidized glutathione + 15(S)-HETE; enzyme: Glutathione peroxidase 1 (GPX1); EC 1.11.1.9; in Cytoplasm
19. 15(S)-HPETE + Oxygen => Water + 15H-11,12-EETA; enzyme: Cytochrome P450 2C8 (CYP2C8); EC 1.14.14.1; in Endoplasmic Reticulum Membrane
20. Oxygen + 15H-11,12-EETA => Water + 11,12,15-THETA; enzyme: Cytochrome P450 2C8 (CYP2C8); EC 1.14.14.1; in Endoplasmic Reticulum Membrane
21. 15(S)-HPETE + Oxygen => Water + 11H-14,15-EETA; enzyme: Cytochrome P450 2C8 (CYP2C8); EC 1.14.14.1; in Endoplasmic Reticulum Membrane
22. Oxygen + 11H-14,15-EETA => Water + 11,14,15-THETA; enzyme: Cytochrome P450 2C8 (CYP2C8); EC 1.14.14.1; in Endoplasmic Reticulum Membrane
23. Oxygen + Arachidonic acid => 8(S)-HPETE; enzyme: Arachidonate 15-lipoxygenase B (ALOX15B); in Cytoplasm
24. 8(S)-HPETE => 8-HETE; spontaneous; in Endoplasmic Reticulum
25. Arachidonic acid + Oxygen => Water + 20-Hydroxyeicosatetraenoic acid; enzyme: Cytochrome P450 4F8 (CYP4F8) in Endoplasmic Reticulum, Cytochrome P450 2U1 (CYP2U1), Cytochrome P450 4A11 (CYP4A11); EC 1.14.15.3; in Endoplasmic Reticulum Membrane
26. Arachidonic acid => 8-Isoprostane; spontaneous; in Endoplasmic Reticulum
27. 8-Isoprostane => 2,3-Dinor-8iso prostaglandin F1α; spontaneous; in Endoplasmic Reticulum
28. 8-Isoprostane => 2,3-Dinor-8iso prostaglandin F2α; spontaneous; in Endoplasmic Reticulum
29. Oxygen + Arachidonic acid => Water + 5,6-Epoxy-8,11,14-eicosatrienoic acid; enzyme: Cytochrome P450 2B6 (CYP2B6); EC 1.14.13.-; in Endoplasmic Reticulum Membrane
30. Water + 5,6-Epoxy-8,11,14-eicosatrienoic acid => 5,6-DHET; enzyme: Epoxide hydratase 2 (EPHX2); in Cytoplasm
31. Oxygen + Arachidonic acid => Water + 8,9-Epoxyeicosatrienoic acid; enzyme: Cytochrome P450 2B6 (CYP2B6); EC 1.14.13.-; in Endoplasmic Reticulum Membrane
32. Water + 8,9-Epoxyeicosatrienoic acid => 8,9-DiHETrE; enzyme: Epoxide hydratase 2 (EPHX2); in Cytoplasm
33. Oxygen + Arachidonic acid => Water + 5-HPETE; enzyme: Arachidonate 5-lipoxygenase (ALOX5); EC 1.13.11.34; in Cytoplasm
34. 5-HPETE + 2 Glutathione => 5-HETE + Water + Oxidized glutathione; enzyme: Glutathione peroxidase 1 (GPX1); EC 1.11.1.9; in Cytoplasm
35. 5-HETE => 5-KETE; spontaneous; in Endoplasmic Reticulum
36. Oxygen + 5-HPETE => Water + Leukotriene A4; enzyme: Arachidonate 5-lipoxygenase (ALOX5); EC 1.13.11.34; in Cytoplasm
37. Oxygen + Arachidonic acid => 19(S)-HETE + Water; enzyme: Cytochrome P450 2U1 (CYP2U1), Cytochrome P450 2J2 (CYP2J2), Cytochrome P450 2E1 (CYP2E1); in Endoplasmic Reticulum Membrane
38. Oxygen + Arachidonic acid => 12(R)-HPETE; enzyme: Arachidonate 12-lipoxygenase, 12R-type (ALOX12B); EC 1.13.11.-; in Endoplasmic Reticulum Membrane
39. 12(R)-HPETE => 12(R)-HETE; spontaneous; in Endoplasmic Reticulum
40. Oxygen + Arachidonic acid => Water + 11,12-Epoxyeicosatrienoic acid; enzyme: Cytochrome P450 2B6 (CYP2B6); EC 1.14.13.-; in Endoplasmic Reticulum Membrane
41. 11,12-Epoxyeicosatrienoic acid + Water => 11,12-DiHETrE; enzyme: Epoxide hydratase 2 (EPHX2); in Cytoplasm
42. Oxygen + Arachidonic acid => Water + 16(R)-HETE; enzyme: Cytochrome P450 2C8 (CYP2C8); EC 1.14.14.1; in Endoplasmic Reticulum Membrane
43. Oxygen + Arachidonic acid => Water + 14,15-Epoxy-5,8,11-eicosatrienoic acid; enzyme: Cytochrome P450 2B6 (CYP2B6); EC 1.14.13.-; in Endoplasmic Reticulum Membrane
44. 14,15-Epoxy-5,8,11-eicosatrienoic acid + Water => 14,15-DiHETrE; enzyme: Epoxide hydratase 2 (EPHX2); in Cytoplasm
45. 2 Oxygen + Arachidonic acid => Prostaglandin G2; enzyme: Prostaglandin G/H synthase 2 (PTGS2), Prostaglandin G/H synthase 1 (PTGS1); EC 1.14.99.1; in Endoplasmic Reticulum Membrane
46. Prostaglandin G2 => Water + Prostaglandin H2; enzyme: Prostaglandin G/H synthase 2 (PTGS2), Prostaglandin G/H synthase 1 (PTGS1); EC 1.14.99.1; in Endoplasmic Reticulum Membrane
47. Prostaglandin H2 => Thromboxane A2; enzyme: Thromboxane-A synthase (TBXAS1); EC 5.3.99.5; in Endoplasmic Reticulum Membrane
48. Thromboxane A2 => Thromboxane B2; spontaneous; in Endoplasmic Reticulum
49. Thromboxane B2 => 11-Dehydro-thromboxane B2; spontaneous; in Endoplasmic Reticulum
50. Prostaglandin H2 => Prostaglandin I2; enzyme: Prostacyclin synthase (PTGIS); EC 5.3.99.4; in Endoplasmic Reticulum Membrane
51. Prostaglandin I2 => 6-Keto-prostaglandin F1a; spontaneous; in Endoplasmic Reticulum
52. 6-Keto-prostaglandin F1a => 6-Ketoprostaglandin E1; spontaneous; in Endoplasmic Reticulum
53. Prostaglandin H2 => Prostaglandin E2; enzyme: Prostaglandin E synthase (PTGES); EC 5.3.99.3; in Endoplasmic Reticulum Membrane
54. Prostaglandin E2 + NADPH => Prostaglandin F2a + NADP; enzyme: Carbonyl reductase [NADPH] 1 (CBR1); in Cytoplasm
55. Prostaglandin E2 => Prostaglandin A2; spontaneous; in Endoplasmic Reticulum
56. Prostaglandin A2 => Prostaglandin-c2; spontaneous; in Endoplasmic Reticulum
57. Prostaglandin-c2 => Prostaglandin B2; spontaneous; in Endoplasmic Reticulum
58. Prostaglandin H2 => Prostaglandin D2; enzyme: Prostaglandin-H2 D-isomerase (PTGDS); EC 5.3.99.2; in Cytoplasm
59. Prostaglandin D2 => Prostaglandin J2; spontaneous; in Endoplasmic Reticulum
60. Prostaglandin J2 => δ-12-Prostaglandin J2; spontaneous; in Endoplasmic Reticulum
61. δ-12-Prostaglandin J2 => 15-Deoxy-d-12,14-PGJ2; spontaneous; in Endoplasmic Reticulum
62. Prostaglandin D2 + NADPH => 11-Epi-PGF2a + NADP; enzyme: Aldo-keto reductase family 1 member C3 (AKR1C3); in Cytoplasm
63. Prostaglandin H2 => Prostaglandin F2a; enzyme: Prostamide/prostaglandin F synthase (PRXL2B); EC 1.11.1.20; in Cytoplasm

Regulation:
Celecoxib inhibits (-) Cytochrome P450 2D6 (CYP2D6)
Celecoxib inhibits (-) Prostaglandin G/H synthase 2 (PTGS2)
Celecoxib inhibits (-) Prostaglandin G/H synthase 1 (PTGS1)

References:
PMID 3013304, PMID 2935875, PMID 2920825